# γ-glutamylputrescine oxidase (Gamma-glutamylputrescine oxidoreductase, puuB, UniProt P37906)

Organism: Escherichia coli K-12
EC: 1.4.3.-

## Reactions catalysed
γ-glutamyl-L-putrescine + Oxygen + Water => 4-(γ-glutamylamino)butanal + Ammonium + Hydrogen peroxide
γ-glutamyl-L-putrescine + Oxygen + Hydrogen Ion => γ-Glutamyl-γ-butyraldehyde + Hydrogen peroxide + Ammonium

## Function
Involved in oxidoreductase activity. Involved in the breakdown of putrescine via the oxidation of L-glutamylputrescine.